AMP biosynthesis via de novo pathway in Legionella pneumophila subsp. pneumophila (strain Philadelphia 1 / ATCC 33152 / DSM 7513)

Class: Purine metabolism

Sub-pathway: AMP from IMP
Step 1 of 2: Adenylosuccinate synthetase, gene purA (lpg0486), UniProt Q5ZY86, EC 6.3.4.4
  IMP + L-aspartate + GTP = N(6)-(1,2-dicarboxyethyl)-AMP + GDP + phosphate + 2 H(+) [RHEA:15753]
  Cofactors: Mg(2+)
  Location: Cytoplasm
  Evidence for the pathway: by sequence model
Step 2 of 2: Adenylosuccinate lyase, gene purB (lpg0801), UniProt Q5ZXD1, EC 4.3.2.2
  N(6)-(1,2-dicarboxyethyl)-AMP => fumarate + AMP [RHEA:16853]
  (2S)-2-[5-amino-1-(5-phospho-beta-D-ribosyl)imidazole-4-carboxamido]succinate => 5-amino-1-(5-phospho-beta-D-ribosyl)imidazole-4-carboxamide + fumarate [RHEA:23920]
